Progress in rice sheath blight resistance research
Progress in rice sheath blight resistance research. Jingsheng Chen, et al. Front Plant Sci. 2023;14:1141697. PMC10080073, F1

Crosstalk between hormones and ShB. IAA, ETH, SA, JA, BR, GA, ABA, CTK, and SL regulate ShB resistance. PIN1a is an auxin efflux carrier responsible for auxin polar transport in rice. PIN1a positively regulates rice resistance to ShB. siR109944 expression is suppressed by R. solani inoculation. ACS2 leads to over-accumulation of ethylene. PBZ1 expression level is significantly induced in response to pathogen attacks. Following pathogen inoculation, the ACS2 levels and ethylene contents in ACS2-overexpression lines are significantly up-regulated, resulting in enhanced resistance to ShB. EIL1, the core component of the rice ethylene signaling pathway which regulates the expression of ethylene-responsive genes, positively regulating rice resistance to ShB. The SA signaling pathway in rice has two branches, one is the same NPR1-mediated pathway while the other is regulated by WRKY45. WRKY45 overexpression rice plants results in resistance to blast disease and leaf blight disease but has no positive effects (OPE) on ShB resistance. The function of NPR1 in the rice-ShB interaction remains unknown. Constitutive expression of transcription factor WRKY30 promotes JA accumulation and PR gene expression to increase ShB resistance in rice. JA positively regulates rice resistance to ShB. BR is a negative regulator of rice resistance to ShB. WRKY53 directly activates the expression of SWEET2a, a negative regulator of rice resistance to ShB, to confer susceptibility to ShB. SLR1 is the only DELLA protein in rice that inhibits GA signaling and its mutation significantly increases the disease susceptibility to leaf blight disease. ABA is primarily a negative regulator of immunity that regulates rice resistance to leaf blight disease and blast disease. The effects of SLs and CTK on the ShB process are not clear and require further investigation.

Automatic matches of the figure's words to Homo sapiens gene names (unchecked): NPR1
